Working model of N transport and metabolism in the symbiosis between plant roots and arbuscular mycorrhizal fungi
Regulation of the Nitrogen Transfer Pathway in the Arbuscular Mycorrhizal Symbiosis: Gene Characterization and the Coordination of Expression with Nitrogen Flux. Chunjie Tian, et al. Plant Physiol. 2010 Jul;153(3):1175-1187. PMC2899933, F1

Working model of N transport and metabolism in the symbiosis between plant roots and arbuscular mycorrhizal fungi. N moves (black arrows) from the soil into the fungal ERM, through a series of metabolic conversion reactions into Arg, which is transported into the IRM within the root (host) and there is broken down; N is transferred to and assimilated by the host as ammonia. Red circles refer to the sites of action of the genes identified and analyzed in this study. Blue arrows indicate mechanisms hypothesized to regulate gene expression by N metabolites involved in the pathway.
